Organism: Bacillus licheniformis (strain ATCC 14580 / DSM 13 / JCM 2505 / CCUG 7422 / NBRC 12200 / NCIMB 9375 / NCTC 10341 / NRRL NRS-1264 / Gibson 46)

Sub-pathway: heme A from heme O
Step 1 of 1: Heme A synthase, gene ctaA (BLi01704), UniProt Q65K14, EC 1.17.99.9
  Fe(II)-heme o + 2 A + H2O => Fe(II)-heme a + 2 AH2 [RHEA:63388]
  Cofactors: heme b
  Location: Cell membrane; Multi-pass membrane protein
  Evidence for the pathway: by sequence model

Pathway: heme A biosynthesis (porphyrin-containing compound metabolism) in Bacillus licheniformis (strain ATCC 14580 / DSM 13 / JCM 2505 / CCUG 7422 / NBRC 12200 / NCIMB 9375 / NCTC 10341 / NRRL NRS-1264 / Gibson 46).
